Furosemide
Oryctolagus cuniculus, Comparative Toxicogenomics Database, MeSH D005665

Furosemide results in decreased activity of protein:
- SLC12A4 (PMID 10913127)
